DAL7 (SGD:S000001470)
GO-CAM causal activity model. Organism: Saccharomyces cerevisiae S288C.

Annotated activities:
- DAL7 has malate synthase activity [mutant phenotype: PMID 23642236]
- DAL7 acts in allantoin catabolic process [direct assay: PMID 8462696]
Other statements:
- DAL7 (located in cytosol) [high throughput direct assay: PMID 26928762]
- DAL7 (located in peroxisome) [direct assay: PMID 27678487]